# Na+-transporting two-sector ATPase
EC 7.2.2.1
Class: Translocases > Catalysing the translocation of inorganic cations > Linked to the hydrolysis of a nucleoside triphosphate
Systematic name: ATP phosphohydrolase (two-sector, Na+-transporting)
Also called: sodium-transporting two-sector ATPase; Na+-translocating ATPase; Na+-translocating FoF1-ATPase; sodium ion specific ATP synthase

Reaction
- ATP + H2O + n Na+[side 1] = ADP + phosphate + n Na+[side 2]

Substrates
- ATP; H2O; Na+[side 1]

Products
- ADP; phosphate; Na+[side 2]

Comment
- A multisubunit ATPase transporter found in some halophilic or alkalophilic bacteria that functions in maintaining sodium homeostasis. The enzyme is similar to EC 7.1.2.2 (H+-transporting two-sector ATPase) but pumps Na+ rather than H+. By analogy to EC 7.1.2.2, it is likely that the enzyme pumps 4 sodium ions for every ATP molecule that is hydrolysed. cf. EC 7.2.2.3, P-type Na+ transporter and EC 7.2.2.4, ABC-type Na+ transporter.

Orthologs
- F-type H+/Na+-transporting ATPase subunit alpha (ATPF1A, atpA, K02111): Arabidopsis atpA; E. coli atpA
- V/A-type H+/Na+-transporting ATPase subunit A (ATPVA, ntpA, K02117)
- F-type H+/Na+-transporting ATPase subunit beta (ATPF1B, atpD, K02112): Arabidopsis atpB; E. coli atpD

History
- EC 7.2.2.1 created 2000 as EC 3.6.3.15, transferred 2018 to EC 7.2.2.1, modified 2018

References
- Solioz M and Davies K. Operon of vacuolar-type Na(+)-ATPase of Enterococcus hirae. J Biol Chem 269:9453-9 (1994) PMID:8144530
- Takase K et al. Sequencing and characterization of the ntp gene cluster for vacuolar-type Na(+)-translocating ATPase of Enterococcus hirae. J Biol Chem 269:11037-44 (1994) PMID:8157629
- Rahlfs S and Muller V. Sequence of subunit c of the Na(+)-translocating F1F0 ATPase of Acetobacterium woodii: proposal for determinants of Na+ specificity as revealed by sequence comparisons. FEBS Lett 404:269-71 (1997) PMID:9119076
